Organism: Ovis aries
Source: PhosphoSitePlus regulatory sites

Modified sites with a known effect (1):
- T498 phosphorylation: AGITRKKtFKEVANA | function: intracellular localization | PMID 33221570

Protein: NOS3 (nitric oxide synthase 3)
Protein type: Amino Acid Metabolism - arginine and proline; EC 1.14.13.39; Oxidoreductase
UniProt: P79209
